# C1x-C8x:*-*:C1y+C1z-C8x+C8y; C1x-C8x:*-*:C1y+C5x-C8x+C8y; C1y-C8x:O1a-*:C1x+C1x-C8x+C8x; C1y-C8y:*-*:C1z+C5a+C5x-C8y+C5a+C8y; C1z-C8y:O1a-*:C1b+C1x+C1y-C1b+C8x+C8y; C5x-C8y:*-*:C1x+C1y+O5x-C8x+C8y+O1a
KEGG reaction class RC02546 (atom-type changes at the reaction centre, the different atoms and the matched atoms)

[Substrate-product pairs]
  7,9,12-Octaketide intermediate 2 / 7,9,12-Octaketide intermediate 3
  7,9,12-Decaketide intermediate 2 / 7,9,12-Decaketide intermediate 3
  7,9,12-Decaketide intermediate 5 / 7,9,12-Decaketide intermediate 6

[Reactions]
  7,9,12-Octaketide intermediate 2 <=> 7,9,12-Octaketide intermediate 3 + 2 H2O (R09265)
  7,9,12-Decaketide intermediate 2 <=> 7,9,12-Decaketide intermediate 3 + 2 H2O (R09266)
  7,9,12-Decaketide intermediate 5 <=> 7,9,12-Decaketide intermediate 6 + 2 H2O (R09267)

[Pathways]
  Biosynthesis of type II polyketide backbone (rn01056)
  Metabolic pathways (rn01100)
  Biosynthesis of secondary metabolites (rn01110)

[Orthologs]
  aromatase [EC:4.2.1.-] (K05554)
  bifunctional aromatase (cyclase/dehydratase) [EC:4.2.1.-] (K15884)
